MNXR187625: reaction in the MetaNetX namespace

Reaction: Ribonucleosides + phosphate = 2-Prime-Ribonucleoside-Monophosphates + H2O
Not balanced or not checked.
Compounds:
- Ribonucleosides (MNXM681147; seedM:cpd28110), C5H9O4*, charge 0, SMILES [*][C@@H]1O[C@H](CO)[C@@H](O)[C@H]1O
- phosphate (MNXM9; chebi:43474), HO4P, charge -2, SMILES [H]OP(=O)([O-])[O-]
- 2-Prime-Ribonucleoside-Monophosphates (MNXM741168; seedM:cpd21910), C5H8O7P*, charge -2, SMILES [*][C@@H]1O[C@H](CO)[C@@H](O)[C@H]1OP(=O)([O-])[O-]
- H2O (WATER; mnx:WATER), H2O, charge 0, SMILES [H]O[H]

The same reaction in each source database:
- ModelSEED rxn47769: H2O + 2-Prime-Ribonucleoside-Monophosphates = Phosphate + Ribonucleosides
